c-Jun in neurodegeneration: A key transcriptional regulator with therapeutic implications
c-Jun in neurodegeneration: A key transcriptional regulator with therapeutic implications. Faiz Ali Khan, et al. Mol Ther Nucleic Acids. 2026 Jun 16;37(2). PMC12996272, F1

The general activation mechanism of the JNK signaling pathway

Text mining of the figure suggests these Homo sapiens genes: GRB2, ME2, ME1
